Enzyme: EHMT1 (euchromatic histone lysine methyltransferase 1)
Species: Homo sapiens
Database: iPTMnet

Substrates (methylation sites) (2):
- H1-2 (H1.2 linker histone, cluster member): K187 (UniProt); PMID 20334638
- TP53 (tumor protein p53): K373 (UniProt); PMID 20118233
